Pathway: chorismate biosynthesis
Organism: Escherichia fergusonii (strain ATCC 35469 / DSM 13698 / CCUG 18766 / IAM 14443 / JCM 21226 / LMG 7866 / NBRC 102419 / NCTC 12128 / CDC 0568-73)

Class: Metabolic intermediate biosynthesis

Sub-pathway: chorismate from D-erythrose 4-phosphate and phosphoenolpyruvate
Step 2 of 7: 3-dehydroquinate synthase, gene aroB (EFER_3355), UniProt B7LS90, EC 4.2.3.4
  7-phospho-2-dehydro-3-deoxy-D-arabino-heptonate = 3-dehydroquinate + phosphate [RHEA:21968]
  Cofactors: Co(2+), Zn(2+), NAD(+)
  Location: Cytoplasm
  Evidence for the pathway: by sequence model
Step 5 of 7: Shikimate kinase 1, gene aroK (EFER_3356), UniProt B7LS91, EC 2.7.1.71
  shikimate + ATP = 3-phosphoshikimate + ADP + H(+) [RHEA:13121]
  Cofactors: Mg(2+)
  Location: Cytoplasm
  Function: Catalyzes the specific phosphorylation of the 3-hydroxyl group of shikimic acid using ATP as a cosubstrate.
  Evidence for the pathway: by sequence model
Step 5 of 7: Shikimate kinase 2, gene aroL (EFER_2635), UniProt B7LMJ7, EC 2.7.1.71
  shikimate + ATP = 3-phosphoshikimate + ADP + H(+) [RHEA:13121]
  Cofactors: Mg(2+)
  Location: Cytoplasm
  Evidence for the pathway: by sequence model
Step 7 of 7: Chorismate synthase, gene aroC (EFER_0834), UniProt B7LLE1, EC 4.2.3.5
  5-O-(1-carboxyvinyl)-3-phosphoshikimate = chorismate + phosphate [RHEA:21020]
  Cofactors: FMNH2
  Function: Catalyzes the anti-1,4-elimination of the C-3 phosphate and the C-6 proR hydrogen from 5-enolpyruvylshikimate-3-phosphate (EPSP) to yield chorismate, which is the branch point compound that serves as the starting substrate for the three terminal pathways of aromatic amino acid biosynthesis. This reaction introduces a second double bond into the aromatic ring system.
  Evidence for the pathway: by sequence model
